An enzyme

Reaction:
ATP + adenylyl sulfate = ADP + 3'-phosphoadenylyl sulfate

Reactions in KEGG:
ATP + Adenylyl selenate <=> ADP + 3'-Phosphoadenylyl selenate (R04928)
ATP + Adenylyl sulfate <=> ADP + 3'-Phosphoadenylyl sulfate (R00509)

Substrates:
ATP; adenylyl sulfate

Products:
ADP; 3'-phosphoadenylyl sulfate

Pathways:
Purine metabolism (map00230)
Sulfur metabolism (map00920)
Metabolic pathways (map01100)
Microbial metabolism in diverse environments (map01120)
Sulfur cycle (map01320)

Name of this enzyme: adenylyl-sulfate kinase
EC 2.7.1.25
Class: Transferases > Transferring phosphorus-containing groups > Phosphotransferases with an alcohol group as acceptor
Systematic name: ATP:adenylyl-sulfate 3'-phosphotransferase
Also called: adenylylsulfate kinase (phosphorylating); 5'-phosphoadenosine sulfate kinase; adenosine 5'-phosphosulfate kinase; adenosine phosphosulfate kinase; adenosine phosphosulfokinase; adenosine-5'-phosphosulfate-3'-phosphokinase; APS kinase

Comment:
The human phosphoadenosine-phosphosulfate synthase (PAPSS) system is a bifunctional enzyme (fusion product of two catalytic activities). In a first step, sulfate adenylyltransferase catalyses the formation of adenosine 5'-phosphosulfate (APS) from ATP and inorganic sulfate. The second step is catalysed by the adenylylsulfate kinase portion of 3'-phosphoadenosine 5'-phosphosulfate (PAPS) synthase, which involves the formation of PAPS from enzyme-bound APS and ATP. In contrast, in bacteria, yeast, fungi and plants, the formation of PAPS is carried out by two individual polypeptides, sulfate adenylyltransferase (EC 2.7.7.4) and adenylyl-sulfate kinase (EC 2.7.1.25).

Orthologs:
adenylylsulfate kinase (cysC, K00860): budding yeast MET14; Arabidopsis APK, APK3, AKN2, APK4; E. coli cysC
3'-phosphoadenosine 5'-phosphosulfate synthase (PAPSS, K13811): human PAPSS2, PAPSS1; Arabidopsis APS2, APS1, APS3, APS4
bifunctional enzyme CysN/CysC (cysNC, K00955)

History:
EC 2.7.1.25 created 1961, modified 1999

References:
Bandurski RS et al. The mechanism of "active sulfate" formation. J Am Chem Soc 78:6408-6409 (1956)
ROBBINS PW and LIPMANN F. Isolation and identification of active sulfate. J Biol Chem 229:837-51 (1957) PMID:13502346
Venkatachalam KV et al. Molecular cloning, expression, and characterization of human bifunctional 3'-phosphoadenosine 5'-phosphosulfate synthase and its functional domains. J Biol Chem 273:19311-20 (1998) PMID:9668121
